Organism: Listeria welshimeri serovar 6b (strain ATCC 35897 / DSM 20650 / CCUG 15529 / CIP 8149 / NCTC 11857 / SLCC 5334 / V8)

Member: 2-succinyl-5-enolpyruvyl-6-hydroxy-3-cyclohexene-1-carboxylate synthase, gene menD (lwe1693), UniProt A0AJC9, EC 2.2.1.9
  isochorismate + 2-oxoglutarate + H(+) = 5-enolpyruvoyl-6-hydroxy-2-succinyl-cyclohex-3-ene-1-carboxylate + CO2 [RHEA:25593]
  Cofactors: Mg(2+), Mn(2+), thiamine diphosphate
  Evidence for the pathway: by sequence model

Sub-pathway: menaquinol from 1,4-dihydroxy-2-naphthoate
Step 2 of 2: Demethylmenaquinone methyltransferase, gene menG (lwe1957), UniProt A0AK43, EC 2.1.1.163
  a 2-demethylmenaquinol + S-adenosyl-L-methionine = a menaquinol + S-adenosyl-L-homocysteine + H(+) [RHEA:42640]
  Function: Methyltransferase required for the conversion of demethylmenaquinol (DMKH2) to menaquinol (MKH2).
  Evidence for the pathway: by sequence model

Pathway: menaquinone biosynthesis (quinol/quinone metabolism) in Listeria welshimeri serovar 6b (strain ATCC 35897 / DSM 20650 / CCUG 15529 / CIP 8149 / NCTC 11857 / SLCC 5334 / V8).
